MNXR155082: CDP-diacylglycerol: myo-inositol 3-phosphatidyl transferase (16:1(9Z)/18:2(9Z,12Z))

Reaction: CDP-1,2-diacyl-sn-glycerol(16:1(9Z)/18:2(9Z,12Z)) (MNXM1092660) + myo-inositol (MNXM1105941) = Phosphatidylinositol(16:1(9Z)/18:2(9Z,12Z)) (MNXM1093614) + CMP (MNXM1103302)
Not balanced or not checked.

The same reaction in each source database:
- BiGG CDIPT_HDE_LNA_c (CDP-diacylglycerol: myo-inositol 3-phosphatidyl transferase (16:1(9Z)/18:2(9Z,12Z))): CMP C9H12N3O8P + H+ + Phosphatidylinositol(16:1(9Z)/18:2(9Z,12Z)) = Myo-Inositol + CDP-1,2-diacyl-sn-glycerol(16:1(9Z)/18:2(9Z,12Z))
